Arylsulfatase B (gene ARSB, UniProt P15848, HMDBP00321); also called ASB, G4S, N-acetylgalactosamine-4-sulfatase

Organism: Homo sapiens
EC: 3.1.6.12
Location: Lysosome
General function: Involved in catalytic activity
Domains: Sulfatase (PF00884)

Reactions:
reaction R07823 (experimental data)

Pathways:
Glycosaminoglycan degradation (map00531); Lysosome (map04142)

Associated metabolites:
Calcium; Chondroitin; Dermatan sulfate; Chondroitin sulfate; Sulfate; Water

Gene Ontology:
Biological process: glycosphingolipid metabolic process; response to nutrient; phospholipid metabolic process; post-translational protein modification; carbohydrate metabolic process; central nervous system development; response to pH; response to methylmercury; autophagy; chondroitin sulfate catabolic process; lysosomal transport; lysosome organization; response to estrogen stimulus
Cellular component: rough endoplasmic reticulum; lysosomal lumen; mitochondrion; endoplasmic reticulum lumen; Golgi apparatus
Function: sulfuric ester hydrolase activity; hydrolase activity, acting on ester bonds; hydrolase activity; catalytic activity
Molecular function: arylsulfatase activity; N-acetylgalactosamine-4-sulfatase activity; metal ion binding
Process: metabolic process

References:
PMID 19159218, PMID 14702039, PMID 7628016, PMID 2303452, PMID 1968043, PMID 7687847, PMID 1930244, PMID 1390929, PMID 9032078, PMID 1718978, PMID 1550123, PMID 8116615, PMID 8125475, PMID 8541342, PMID 8651289, PMID 10206678, PMID 9582121, PMID 10036316, PMID 10738004, PMID 11802522, PMID 14974081